RHEA:29439: Fe(2+)(in) + H(+)(out) = Fe(2+)(out) + H(+)(in)

Participants:
- Fe(2+) [iron(2+)] (inside): CHEBI:29033; formula Fe, charge 2; SMILES [Fe+2]
- H(+) [hydron] (outside): CHEBI:15378; formula H, charge 1; SMILES [H+]
- Fe(2+) [iron(2+)] (outside): CHEBI:29033; formula Fe, charge 2; SMILES [Fe+2]
- H(+) [hydron] (inside): CHEBI:15378; formula H, charge 1; SMILES [H+]
Reaction SMILES (left to right): [Fe+2].[H+]>>[Fe+2].[H+]
Status: approved, transport across a membrane, chemically balanced.
Cross-references: EcoCyc RXN0-6; MetaCyc RXN0-6

Enzymes curated in Swiss-Prot (71 proteins, 71 organisms):
- Escherichia coli (strain K12): fieF, Cation-efflux pump FieF (P69380; experimental; PMID:15549269)
- Homo sapiens (Human): SLC11A1, Natural resistance-associated macrophage protein 1 (P49279; experimental; PMID:11237855, PMID:39824808)
- Bison bison (American bison) (Bos bison): SLC11A1, Natural resistance-associated macrophage protein 1 (Q95102; by similarity)
- Bos taurus (Bovine): SLC11A1, Natural resistance-associated macrophage protein 1 (Q27981; by similarity)
- Bubalus bubalis (Domestic water buffalo): SLC11A1, Natural resistance-associated macrophage protein 1 (Q27946; by similarity)
- Canis lupus familiaris (Dog) (Canis familiaris): SLC11A1, Natural resistance-associated macrophage protein 1 (Q9XT74; by similarity)
- Cervus elaphus (Red deer): SLC11A1, Natural resistance-associated macrophage protein 1 (P56436; by similarity)
- Citrobacter koseri (strain ATCC BAA-895 / CDC 4225-83 / SGSC4696): fieF, Cation-efflux pump FieF (A8AL14; by sequence model)
- Cronobacter sakazakii (strain ATCC BAA-894) (Enterobacter sakazakii): fieF, Cation-efflux pump FieF (A7MQ82; by sequence model)
- Escherichia coli (strain 55989 / EAEC): fieF, Cation-efflux pump FieF (B7LA12; by sequence model)
- Escherichia coli (strain ATCC 8739 / DSM 1576 / NBRC 3972 / NCIMB 8545 / WDCM 00012 / Crooks): fieF, Cation-efflux pump FieF (B1IVG4; by sequence model)
- Escherichia coli (strain K12 / DH10B): fieF, Cation-efflux pump FieF (B1XB81; by sequence model)
- Escherichia coli (strain K12 / MC4100 / BW2952): fieF, Cation-efflux pump FieF (C5A082; by sequence model)
- Escherichia coli (strain SE11): fieF, Cation-efflux pump FieF (B6I4Q7; by sequence model)
- Escherichia coli (strain SMS-3-5 / SECEC): fieF, Cation-efflux pump FieF (B1LNL8; by sequence model)
- Escherichia coli O127:H6 (strain E2348/69 / EPEC): fieF, Cation-efflux pump FieF (B7UNN5; by sequence model)
- Escherichia coli O139:H28 (strain E24377A / ETEC): fieF, Cation-efflux pump FieF (A7ZUC8; by sequence model)
- Escherichia coli O157:H7: fieF, Cation-efflux pump FieF (P69381; by sequence model)
- Escherichia coli O157:H7 (strain EC4115 / EHEC): fieF, Cation-efflux pump FieF (B5YZ52; by sequence model)
- Escherichia coli O17:K52:H18 (strain UMN026 / ExPEC): fieF, Cation-efflux pump FieF (B7NFL2; by sequence model)
- Escherichia coli O1:K1 / APEC: fieF, Cation-efflux pump FieF (A1AI91; by sequence model)
- Escherichia coli O45:K1 (strain S88 / ExPEC): fieF, Cation-efflux pump FieF (B7MI47; by sequence model)
- Escherichia coli O6:H1 (strain CFT073 / ATCC 700928 / UPEC): fieF, Cation-efflux pump FieF (Q8FBD1; by sequence model)
- Escherichia coli O6:K15:H31 (strain 536 / UPEC): fieF, Cation-efflux pump FieF (Q0TAE9; by sequence model)
- Escherichia coli O7:K1 (strain IAI39 / ExPEC): fieF, Cation-efflux pump FieF (B7NU92; by sequence model)
- Escherichia coli O8 (strain IAI1): fieF, Cation-efflux pump FieF (B7M6W6; by sequence model)
- Escherichia coli O81 (strain ED1a): fieF, Cation-efflux pump FieF (B7N2Q6; by sequence model)
- Escherichia coli O9:H4 (strain HS): fieF, Cation-efflux pump FieF (A8A719; by sequence model)
- Escherichia fergusonii (strain ATCC 35469 / DSM 13698 / CCUG 18766 / IAM 14443 / JCM 21226 / LMG 7866 / NBRC 102419 / NCTC 12128 / CDC 0568-73): fieF, Cation-efflux pump FieF (B7LVD0; by sequence model)
- Gallus gallus (Chicken): SLC11A1, Natural resistance-associated macrophage protein 1 (P51027; by similarity)
- Klebsiella pneumoniae: fieF, Cation-efflux pump FieF (Q8RR17; by sequence model)
- Klebsiella pneumoniae subsp. pneumoniae (strain ATCC 700721 / MGH 78578): fieF, Cation-efflux pump FieF (A6TGB7; by sequence model)
- Klebsiella variicola (strain 342) (Klebsiella pneumoniae): fieF, Cation-efflux pump FieF (B5XZ41; by sequence model)
- Mus musculus (Mouse): Slc11a1, Natural resistance-associated macrophage protein 1 (P41251; curator inference; PMID:11237855)
- Ovis aries (Sheep): SLC11A1, Natural resistance-associated macrophage protein 1 (P49280; by similarity)
- Pectobacterium atrosepticum (strain SCRI 1043 / ATCC BAA-672) (Erwinia carotovora subsp. atroseptica): fieF, Cation-efflux pump FieF (Q6CZ45; by sequence model)
- Pectobacterium carotovorum subsp. carotovorum (strain PC1): fieF, Cation-efflux pump FieF (C6DHK1; by sequence model)
- Rattus norvegicus (Rat): Slc11a1, Natural resistance-associated macrophage protein 1 (P70553; by similarity)
- Salmonella agona (strain SL483): fieF, Cation-efflux pump FieF (B5F0P5; by sequence model)
- Salmonella arizonae (strain ATCC BAA-731 / CDC346-86 / RSK2980): fieF, Cation-efflux pump FieF (A9MI51; by sequence model)
- Salmonella choleraesuis (strain SC-B67): fieF, Cation-efflux pump FieF (Q57HF4; by sequence model)
- Salmonella dublin (strain CT_02021853): fieF, Cation-efflux pump FieF (B5FPR1; by sequence model)
- Salmonella enteritidis PT4 (strain P125109): fieF, Cation-efflux pump FieF (B5QWZ4; by sequence model)
- Salmonella gallinarum (strain 287/91 / NCTC 13346): fieF, Cation-efflux pump FieF (B5RFB0; by sequence model)
- Salmonella heidelberg (strain SL476): fieF, Cation-efflux pump FieF (B4TCJ9; by sequence model)
- Salmonella newport (strain SL254): fieF, Cation-efflux pump FieF (B4T048; by sequence model)
- Salmonella paratyphi A (strain AKU_12601): fieF, Cation-efflux pump FieF (B5BJI1; by sequence model)
- Salmonella paratyphi A (strain ATCC 9150 / SARB42): fieF, Cation-efflux pump FieF (Q5PIR7; by sequence model)
- Salmonella paratyphi B (strain ATCC BAA-1250 / SPB7): fieF, Cation-efflux pump FieF (A9MZE6; by sequence model)
- Salmonella paratyphi C (strain RKS4594): fieF, Cation-efflux pump FieF (C0Q413; by sequence model)
- Salmonella schwarzengrund (strain CVM19633): fieF, Cation-efflux pump FieF (B4TPS5; by sequence model)
- Salmonella typhi: fieF, Cation-efflux pump FieF (Q8Z2W4; by sequence model)
- Salmonella typhimurium (strain LT2 / SGSC1412 / ATCC 700720): fieF, Cation-efflux pump FieF (Q8ZKR4; by sequence model)
- Serratia proteamaculans (strain 568): fieF, Cation-efflux pump FieF (A8GLB1; by sequence model)
- Shewanella oneidensis (strain ATCC 700550 / JCM 31522 / CIP 106686 / LMG 19005 / NCIMB 14063 / MR-1): fieF, Cation-efflux pump FieF (Q8E919; by similarity)
- Shigella boydii serotype 18 (strain CDC 3083-94 / BS512): fieF, Cation-efflux pump FieF (B2TVQ7; by sequence model)
- Shigella boydii serotype 4 (strain Sb227): fieF, Cation-efflux pump FieF (Q31U75; by sequence model)
- Shigella dysenteriae serotype 1 (strain Sd197): fieF, Cation-efflux pump FieF (Q32A79; by sequence model)
- Shigella flexneri: fieF, Cation-efflux pump FieF (Q83PD6; by sequence model)
- Shigella flexneri serotype 5b (strain 8401): fieF, Cation-efflux pump FieF (Q0SZA5; by sequence model)
- Shigella sonnei (strain Ss046): fieF, Cation-efflux pump FieF (Q3YV63; by sequence model)
- Sus scrofa (Pig): SLC11A1, Natural resistance-associated macrophage protein 1 (O77741; by similarity)
- Yersinia enterocolitica serotype O:8 / biotype 1B (strain NCTC 13174 / 8081): fieF, Cation-efflux pump FieF (A1JHZ2; by sequence model)
- Yersinia pestis: fieF, Cation-efflux pump FieF (Q8ZJL7; by sequence model)
- Yersinia pestis (strain Pestoides F): fieF, Cation-efflux pump FieF (A4TSA8; by sequence model)
- Yersinia pestis bv. Antiqua (strain Angola): fieF, Cation-efflux pump FieF (A9R6A2; by sequence model)
- Yersinia pestis bv. Antiqua (strain Antiqua): fieF, Cation-efflux pump FieF (Q1C296; by sequence model)
- Yersinia pestis bv. Antiqua (strain Nepal516): fieF, Cation-efflux pump FieF (Q1CD32; by sequence model)
- Yersinia pseudotuberculosis serotype I (strain IP32953): fieF, Cation-efflux pump FieF (Q66GA9; by sequence model)
- Yersinia pseudotuberculosis serotype IB (strain PB1/+): fieF, Cation-efflux pump FieF (B2JZA2; by sequence model)
- Yersinia pseudotuberculosis serotype O:3 (strain YPIII): fieF, Cation-efflux pump FieF (B1JQU5; by sequence model)

Literature: PMID:15549269, PMID:11237855
